# Molybdenum cofactor biosynthesis protein 1 (gene MOCS1, UniProt Q9NZB8, HMDBP02018, locus 6p21.3); also called MOCS1A, Cell migration-inducing gene 11 protein, Molybdenum cofactor biosynthesis protein A, Molybdenum cofactor biosynthesis protein C, Molybdenum cofactor synthesis-step 1 protein A-B

Organism: Homo sapiens
EC: 4.1.99.22, 4.6.1.17
Location: Cytoplasm
General function: Coenzyme transport and metabolism
Specific function: Isoform MOCS1A and isoform MOCS1B probably form a complex that catalyzes the conversion of 5'-GTP to cyclic pyranopterin monophosphate (cPMP or molybdopterin precursor Z).
Domains: Radical_SAM (PF04055), Mob_synth_C; (PF06463), MoaC (PF01967)

## Reactions
reaction R09394 (experimental data)

## Pathways
Folate biosynthesis (map00790); molybdopterin biosynthesis; Sulfur relay system (map04122)

## Associated metabolites
Guanosine triphosphate; S-Adenosylmethionine; Cyclic pyranopterin monophosphate; Pyrophosphate; Water

## Gene Ontology
Biological process: water-soluble vitamin metabolic process; Mo-molybdopterin cofactor biosynthetic process
Cellular component: molybdopterin synthase complex; nucleus; cytosol
Component: molybdopterin synthase complex; unlocalized protein complex; macromolecular complex; protein complex
Function: cation binding; metal cluster binding; iron-sulfur cluster binding; iron ion binding; 4 iron, 4 sulfur cluster binding; ion binding; transition metal ion binding; catalytic activity; binding; metal ion binding
Molecular function: GTP binding; catalytic activity; metal ion binding; 4 iron, 4 sulfur cluster binding
Process: metabolic process; cofactor metabolism; coenzyme metabolism; mo-molybdopterin cofactor biosynthetic process; coenzyme biosynthesis; mo-molybdopterin cofactor biosynthesis; coenzyme metabolic process; cellular metabolism; metabolism; physiological process; coenzyme biosynthetic process; cellular metabolic process; cofactor metabolic process

## References
PMID 14574404, PMID 14702039, PMID 15489334, PMID 19608861, PMID 16021469, PMID 9731530, PMID 12208140, PMID 11891227, PMID 9921896, PMID 10917590, PMID 15180982, PMID 12754701